Increase, Urinary bladder calculi leads to Increase, Cytotoxicity (urothelial cells)
Key event relationship 795, AOP-Wiki
Upstream event: Increase, Urinary bladder calculi
Downstream event: Increase, Cytotoxicity (urothelial cells)

Part of:
- Urinary bladder calculi leading to urothelial papillomas and carcinomas (in mouse and rat) (AOP 121)